Pathway: L-histidine biosynthesis
Organism: Pseudomonas syringae pv. syringae (strain B728a)

Class: Amino-acid biosynthesis

Sub-pathway: L-histidine from 5-phospho-alpha-D-ribose 1-diphosphate
Step 1 of 9: ATP phosphoribosyltransferase, gene hisG (Psyr_4134), UniProt Q4ZNV8, EC 2.4.2.17
  1-(5-phospho-beta-D-ribosyl)-ATP + diphosphate = 5-phospho-alpha-D-ribose 1-diphosphate + ATP [RHEA:18473]
  Location: Cytoplasm
  Function: Catalyzes the condensation of ATP and 5-phosphoribose 1-diphosphate to form N'-(5'-phosphoribosyl)-ATP (PR-ATP). Has a crucial role in the pathway because the rate of histidine biosynthesis seems to be controlled primarily by regulation of HisG enzymatic activity.
  Evidence for the pathway: by sequence model
Step 1 of 9: ATP phosphoribosyltransferase regulatory subunit, gene hisZ (Psyr_0576), UniProt Q4ZYX6
  Location: Cytoplasm
  Function: Required for the first step of histidine biosynthesis. May allow the feedback regulation of ATP phosphoribosyltransferase activity by histidine.
  Evidence for the pathway: by sequence model
Step 2 of 9: Phosphoribosyl-ATP pyrophosphatase, gene hisE (Psyr_0385), UniProt Q4ZZG7, EC 3.6.1.31
  1-(5-phospho-beta-D-ribosyl)-ATP + H2O = 1-(5-phospho-beta-D-ribosyl)-5'-AMP + diphosphate + H(+) [RHEA:22828]
  Location: Cytoplasm
  Evidence for the pathway: by sequence model
Step 3 of 9: Phosphoribosyl-AMP cyclohydrolase, gene hisI (Psyr_0386), UniProt Q4ZZG6, EC 3.5.4.19
  1-(5-phospho-beta-D-ribosyl)-5'-AMP + H2O = 1-(5-phospho-beta-D-ribosyl)-5-[(5-phospho-beta-D-ribosylamino)methylideneamino]imidazole-4-carboxamide [RHEA:20049]
  Cofactors: Mg(2+), Zn(2+)
  Location: Cytoplasm
  Function: Catalyzes the hydrolysis of the adenine ring of phosphoribosyl-AMP.
  Evidence for the pathway: by sequence model
Step 4 of 9: 1-(5-phosphoribosyl)-5-[(5-phosphoribosylamino)methylideneamino] imidazole-4-carboxamide isomerase, gene hisA (Psyr_4894), UniProt Q4ZLQ1, EC 5.3.1.16
  1-(5-phospho-beta-D-ribosyl)-5-[(5-phospho-beta-D-ribosylamino)methylideneamino]imidazole-4-carboxamide = 5-[(5-phospho-1-deoxy-D-ribulos-1-ylimino)methylamino]-1-(5-phospho-beta-D-ribosyl)imidazole-4-carboxamide [RHEA:15469]
  Location: Cytoplasm
  Evidence for the pathway: by sequence model
Step 5 of 9: Imidazole glycerol phosphate synthase subunit HisF, gene hisF (Psyr_4893), UniProt Q4ZLQ2, EC 4.3.2.10
  5-[(5-phospho-1-deoxy-D-ribulos-1-ylimino)methylamino]-1-(5-phospho-beta-D-ribosyl)imidazole-4-carboxamide + L-glutamine = D-erythro-1-(imidazol-4-yl)glycerol 3-phosphate + 5-amino-1-(5-phospho-beta-D-ribosyl)imidazole-4-carboxamide + L-glutamate + H(+) [RHEA:24793]
  Location: Cytoplasm
  Function: IGPS catalyzes the conversion of PRFAR and glutamine to IGP, AICAR and glutamate. The HisF subunit catalyzes the cyclization activity that produces IGP and AICAR from PRFAR using the ammonia provided by the HisH subunit.
  Evidence for the pathway: by sequence model
Step 5 of 9: Imidazole glycerol phosphate synthase subunit HisH, gene hisH (Psyr_4896), UniProt Q4ZLP9, EC 4.3.2.10, 3.5.1.2
  5-[(5-phospho-1-deoxy-D-ribulos-1-ylimino)methylamino]-1-(5-phospho-beta-D-ribosyl)imidazole-4-carboxamide + L-glutamine = D-erythro-1-(imidazol-4-yl)glycerol 3-phosphate + 5-amino-1-(5-phospho-beta-D-ribosyl)imidazole-4-carboxamide + L-glutamate + H(+) [RHEA:24793]
  L-glutamine + H2O = L-glutamate + NH4(+) [RHEA:15889]
  Location: Cytoplasm
  Evidence for the pathway: by sequence model
Step 6 of 9: Imidazoleglycerol-phosphate dehydratase, gene hisB (Psyr_4897), UniProt Q4ZLP8, EC 4.2.1.19
  D-erythro-1-(imidazol-4-yl)glycerol 3-phosphate = 3-(imidazol-4-yl)-2-oxopropyl phosphate + H2O [RHEA:11040]
  Location: Cytoplasm
  Evidence for the pathway: by sequence model
Step 7 of 9: Histidinol-phosphate aminotransferase, gene hisC (Psyr_4132), UniProt Q4ZNW0, EC 2.6.1.9
  L-histidinol phosphate + 2-oxoglutarate = 3-(imidazol-4-yl)-2-oxopropyl phosphate + L-glutamate [RHEA:23744]
  Cofactors: pyridoxal 5'-phosphate
  Evidence for the pathway: by sequence model
Step 9 of 9: Histidinol dehydrogenase, gene hisD (Psyr_4133), UniProt Q4ZNV9, EC 1.1.1.23
  L-histidinol + 2 NAD(+) + H2O = L-histidine + 2 NADH + 3 H(+) [RHEA:20641]
  Cofactors: Zn(2+)
  Function: Catalyzes the sequential NAD-dependent oxidations of L-histidinol to L-histidinaldehyde and then to L-histidine.
  Evidence for the pathway: by sequence model
